3,4,3',4'-tetrachlorobiphenyl
Micropogonias undulatus, Comparative Toxicogenomics Database, MeSH C028451

3,4,3',4'-tetrachlorobiphenyl results in decreased expression of mRNA:
- AVPR1AA, GNRH1 (PMID 32220049)

3,4,3',4'-tetrachlorobiphenyl results in increased expression of mRNA:
- CYP1A, IL1B (PMID 32220049)

3,4,3',4'-tetrachlorobiphenyl results in decreased expression of protein:
- AVPR1AA (PMID 32220049)

Effects on cell and tissue processes:
- 3,4,3',4'-tetrachlorobiphenyl results in increased protein oxidation, in Plasma (PMID 32220049)
